Reaction: cathinone (MNXM3559) = (+)-norephedrine (MNXM738477)
Not balanced or not checked.
Compounds:
- cathinone (MNXM3559; chebi:4110), C9H11NO, charge 0, SMILES C[C@H](N)C(=O)C1=CC=CC=C1
- (+)-norephedrine (MNXM738477; chebi:36), C9H13NO, charge 0, SMILES C[C@@H](N)[C@@H](O)C1=CC=CC=C1

The same reaction in each source database:
- ModelSEED: 2 H+ + Cathinone = Norephedrine

Names: R08466

Source identifiers: ModelSEED rxn12111
MetaNetX MNXR150279
